ZNF576: innate immunity interactions
Curated in InnateDB. Organism: Homo sapiens.

- AES interacts with ZNF576 (physical association). two hybrid, PMID 25416956